Regulon: SdaR regulon
Species: Xanthomonas axonopodis pv. citri str. 306
Database: RegPrecise 3
Biological process: Glycerate utilization
Effector: D-glycerate
Regulator family: SdaR
Regulator locus tag: XAC4359
Regulog: SdaR - Xanthomonadales
Regulator type: Transcription factor
Regulation mode: activator
Size: 3 genes in 1 operons
Method: comparative genomics reconstruction; positions are relative to the first gene's start codon

Regulated operons:
Operon grtP-garK-sdaR
  Site: ATTTGGGCAGTTGCACAAAA at -102 (score 6.1)
  grtP (XAC4361): D-glycerate transporter, GntP family
  garK (XAC4360): Glycerate kinase (EC 2.7.1.31)
  sdaR (XAC4359): Glycerate utilization transcriptional regulator SdaR, SdaR family
